Hnrnpa1: innate immunity interactions
Curated in InnateDB. Organism: Mus musculus.

Eed interacts with Hnrnpa1 (physical association). coimmunoprecipitation, stem cell, embryo, PMID 24457600; affinity chromatography technology, PMID 24457600
IL10 interacts with Hnrnpa1 (transcriptional regulation; IL10 dna). electrophoretic mobility supershift assay, macrophage, ascites, PMID 19349988
Pias1 interacts with Hnrnpa1 (physical association). two hybrid, PMID 14611647
Sufu interacts with Hnrnpa1 (physical association). two hybrid, PMID 14611647